Organism: Homo sapiens

Regulation collected from pathway and interaction resources:
1. AR (Androgen receptor) regulates transcription of [this gene product] [HTRIdb; PMID 20610535]
2. FOXP3 (Forkhead box protein P3) regulates transcription of [this gene product] [HTRIdb; PMID 20554955]
3. HIF1A (Hypoxia-inducible factor 1-alpha) regulates transcription of [this gene product] [HTRIdb; PMID 19828020]
4. Binding partners, no direction known: [this gene product] [HINT, HPRD; PMID 11738050, 18831052]

Intercellular roles and location: intracellular

Target: AUH
Identifier: Q13825
Protein name: Methylglutaconyl-CoA hydratase, mitochondrial